Benzonitrile: biotransformation pathway (enviPath, EAWAG-BBD)

Benzonitrile is used as a solvent and chemical intermediate in the pharmaceutical, dyestuffs and rubber industries. It is highly toxic and harmful in contact with skin. The microbial degradation of benzonitrile proceeds through two enzymatic pathways. One is the nitrilase pathway, in which nitrilase directly converts benzonitrile to benzoate and ammonia ([http://www.ncbi.nlm.nih.gov/pubmed/2737207|Kobayashi et al., 1989]). In the other pathway, this conversion proceeds by a combination of nitrile hydratase and amidase ([http://www.ncbi.nlm.nih.gov/pubmed/7916690|Kobayashi et al., 1993]).